chromium hexavalent ion
Fundulus heteroclitus, Comparative Toxicogenomics Database, MeSH C074702

Chromium hexavalent ion affects the expression of:
- C3-2, FABP1, FABP3, HGFAC, SLC2A2 (PMID 17022414)
